Compound: D-Erythritol 1-phosphate
KEGG compound C21294

Properties:
  Formula: C4H11O7P
  Exact mass: 202.0242
  Mol weight: 202.10

Reactions:
  D-Erythritol 1-phosphate + NADP+ <=> D-Erythrulose 1-phosphate + NADPH + H+ (R11341, EC 1.1.1.402)
  ATP + Erythritol <=> ADP + D-Erythritol 1-phosphate (R11536, EC 2.7.1.215)

Cross-references:
  PubChem: 318172274
